Reaction: adenosine 3',5'-bisphosphate + S-alkyl thiosulfate = 3'-phosphoadenylyl sulfate + a thiol
Not balanced or not checked.
Compounds:
- adenosine 3',5'-bisphosphate (MNXM1103458; chebi:58343), C10H11N5O10P2, charge -4, SMILES NC1=NC=NC2=C1N=CN2[C@@H]1O[C@H](COP(=O)([O-])[O-])[C@@H](OP(=O)([O-])[O-])[C@H]1O
- S-alkyl thiosulfate (MNXM96392; chebi:58619), H3O3S2*, charge -1, SMILES [H][*]([H])([H])SS(=O)(=O)[O-]
- 3'-phosphoadenylyl sulfate (MNXM1104555; chebi:58339), C10H11N5O13P2S, charge -4, SMILES NC1=NC=NC2=C1N=CN2[C@@H]1O[C@H](COP(=O)([O-])OS(=O)(=O)[O-])[C@@H](OP(=O)([O-])[O-])[C@H]1O
- a thiol (MNXM54; chebi:29256), H4S*, charge 0, SMILES [H]S[*]([H])([H])[H]

The same reaction in each source database:
- KEGG: 3'-Phosphoadenylyl sulfate + Thiol <=> Adenosine 3',5'-bisphosphate + S-Alkyl thiosulfate
- Rhea: a thiol + 3'-phosphoadenylyl sulfate = S-alkyl thiosulfate + adenosine 3',5'-bisphosphate + H(+)
- ModelSEED: 3-phosphoadenylylsulfate + Thiol = Adenosine 3-5-bisphosphate + H+ + S-Alkyl thiosulfate

Names: 3'-phosphoadenylylsulfate:thiol S-sulfotransferase; 3'-Phosphoadenylylsulfate:thiol S-sulfotransferase; R01236; thiol sulfotransferase
EC numbers: 2.8.2.16 (thiol sulfotransferase)
Source identifiers: KEGG R01236, Rhea 14637, ModelSEED rxn05944
MetaNetX MNXR195635
